EC 1.1.1.428: 4-methylthio 2-oxobutanoate reductase (NADH)

Reaction catalysed:
- (2R)-2-hydroxy-4-(methylsulfanyl)butanoate + NAD(+) = 4-methylsulfanyl-2-oxobutanoate + NADH + H(+)
Other names: 4-methylthio 2-oxobutyrate reductase; 4-methylthio 2-oxobutyric acid reductase; MTOB reductase
Comments:
- The substrate of this enzyme is formed as an intermediate during L-methionine salvage from S-methyl-5'-thioadenosine, which is formed during the biosynthesis of polyamines.
- The human enzyme also functions as a transcriptional co-regulator that downregulates the expression of many tumor-suppressor genes, thus providing a link between gene repression and the methionine salvage pathway.
- A similar, but NADP-specific, enzyme is involved in dimethylsulfoniopropanoate biosynthesis in algae and phytoplankton.
Class: Oxidoreductases (EC 1.-.-.-) > Acting on the CH-OH group of donors (EC 1.1.-.-) > With NAD(+) or NADP(+) as acceptor (EC 1.1.1.-)
Rhea reactions: (2R)-2-hydroxy-4-(methylsulfanyl)butanoate + NAD(+) = 4-methylsulfanyl-2-oxobutanoate + NADH + H(+) (RHEA:70327)
